alisol B 23-acetate
Homo sapiens, Comparative Toxicogenomics Database, MeSH C526957

Alisol B 23-acetate results in increased expression of protein:
- ABCB11, CYP27A1, CYP7B1, NR0B2, NR1H4 (PMID 35523117)
- BECN1, CLU, HAVCR1, MAP1LC3A, TFF3 (PMID 28408883)
- ABCG5, ABCG8, NR1H3 (PMID 33234731)
- APAF1, BAX (PMID 19533808)

Alisol B 23-acetate results in decreased expression of protein:
- BCL2, BCL2L1, MTOR (PMID 28408883)
- CYP7A1, CYP8B1 (PMID 35523117)
- ACAT2 (PMID 33234731)
- PIK3CA (PMID 19533808)

Alisol B 23-acetate results in increased expression of mRNA:
- BECN1, CLU, HAVCR1, MAP1LC3A, TFF3 (PMID 28408883)
- CYP3A4 (PMID 28257661)
- NR1H4 (PMID 36542898)

Alisol B 23-acetate results in increased activity of protein:
- CYP3A4, NR1I2 (PMID 28257661)
- NR1H4 (PMID 25278094)

Alisol B 23-acetate results in decreased expression of mRNA:
- BCL2, BCL2L1 (PMID 28408883)

Alisol B 23-acetate results in decreased phosphorylation of protein:
- AKT1 (PMID 19533808)

Alisol B 23-acetate affects the localization of protein:
- BAX (PMID 27773935)

Alisol B 23-acetate binds to protein:
- NR1H4 (PMID 35028165)

Interactions in context:
- pregna-4,17-diene-3,16-dione inhibits the reaction [alisol B 23-acetate results in increased expression of ABCB11 protein] (PMID 35523117)
- 2,4,6-trimethyl-N-((3'-(methylsulfonyl)-4-biphenylyl)methyl)-N-((5-(trifluoromethyl)-2-furanyl)methyl)benzenesulfonamide inhibits the reaction [alisol B 23-acetate results in increased expression of ABCG5 mRNA] (PMID 33234731)
- 2,4,6-trimethyl-N-((3'-(methylsulfonyl)-4-biphenylyl)methyl)-N-((5-(trifluoromethyl)-2-furanyl)methyl)benzenesulfonamide inhibits the reaction [alisol B 23-acetate results in increased expression of ABCG5 protein] (PMID 33234731)
- pregna-4,17-diene-3,16-dione inhibits the reaction [alisol B 23-acetate results in increased expression of ABCG5 protein] (PMID 35523117)
- 2,4,6-trimethyl-N-((3'-(methylsulfonyl)-4-biphenylyl)methyl)-N-((5-(trifluoromethyl)-2-furanyl)methyl)benzenesulfonamide inhibits the reaction [alisol B 23-acetate results in increased expression of ABCG8 mRNA] (PMID 33234731)
- 2,4,6-trimethyl-N-((3'-(methylsulfonyl)-4-biphenylyl)methyl)-N-((5-(trifluoromethyl)-2-furanyl)methyl)benzenesulfonamide inhibits the reaction [alisol B 23-acetate results in increased expression of ABCG8 protein] (PMID 33234731)
- pregna-4,17-diene-3,16-dione inhibits the reaction [alisol B 23-acetate results in increased expression of ABCG8 protein] (PMID 35523117)
- 1,3-bis(4-hydroxyphenyl)-4-methyl-5-(4-(2-piperidinylethoxy)phenol)-1H-pyrazole inhibits the reaction [alisol B 23-acetate inhibits the reaction [Fatty Acids results in increased expression of ACACA mRNA]] (PMID 32739470)
- alisol B 23-acetate inhibits the reaction [Fatty Acids results in increased expression of ACACA mRNA] (PMID 32739470)
- 2,4,6-trimethyl-N-((3'-(methylsulfonyl)-4-biphenylyl)methyl)-N-((5-(trifluoromethyl)-2-furanyl)methyl)benzenesulfonamide inhibits the reaction [alisol B 23-acetate results in decreased expression of ACAT2 mRNA] (PMID 33234731)
- 2,4,6-trimethyl-N-((3'-(methylsulfonyl)-4-biphenylyl)methyl)-N-((5-(trifluoromethyl)-2-furanyl)methyl)benzenesulfonamide inhibits the reaction [alisol B 23-acetate results in decreased expression of ACAT2 protein] (PMID 33234731)
- ACHE protein results in increased hydrolysis of alisol B 23-acetate (PMID 37089921)
- alisol B 23-acetate inhibits the reaction [AGT protein results in increased expression of ACTA2 protein] (PMID 28578904)
- alisol B 23-acetate inhibits the reaction [AGT protein results in decreased expression of CDH1 protein] (PMID 28578904)
- alisol B 23-acetate inhibits the reaction [AGT protein results in decreased expression of HMOX1 protein] (PMID 28578904)
- alisol B 23-acetate inhibits the reaction [AGT protein results in decreased expression of NPHS2 protein] (PMID 28578904)
- alisol B 23-acetate inhibits the reaction [AGT protein results in increased expression of CCL2 protein] (PMID 28578904)
- alisol B 23-acetate inhibits the reaction [AGT protein results in increased expression of COL3A1 protein] (PMID 28578904)
- alisol B 23-acetate inhibits the reaction [AGT protein results in increased expression of MMP7 protein] (PMID 28578904)
- alisol B 23-acetate inhibits the reaction [AGT protein results in increased expression of PTGS2 protein] (PMID 28578904)
- alisol B 23-acetate inhibits the reaction [AGT protein results in increased expression of S100A4 protein] (PMID 28578904)
- alisol B 23-acetate inhibits the reaction [AGT protein results in increased expression of SNAI1 protein] (PMID 28578904)
- alisol B 23-acetate inhibits the reaction [AGT protein results in increased expression of TWIST1 protein] (PMID 28578904)
- alisol B 23-acetate inhibits the reaction [AGT protein results in increased expression of VIM protein] (PMID 28578904)
- alisol B 23-acetate results in decreased expression of and results in decreased phosphorylation of AKT1 protein (PMID 28408883)
- ALB protein results in increased hydrolysis of alisol B 23-acetate (PMID 37089921)
- alisol B 23-acetate results in increased expression of and results in increased localization of BAX protein (PMID 16399228)
- 3-methyladenine inhibits the reaction [alisol B 23-acetate results in decreased expression of BCL2 protein] (PMID 28408883)
- alisol B 23-acetate results in increased cleavage of and results in increased activity of CASP3 protein (PMID 16399228, 19533808)
- alisol B 23-acetate results in increased cleavage of and results in increased activity of CASP8 protein (PMID 16399228)
- alisol B 23-acetate results in increased cleavage of and results in increased activity of CASP9 protein (PMID 16399228, 19533808)
- CES1 protein results in increased hydrolysis of alisol B 23-acetate (PMID 37089921)
- CES2 protein results in increased hydrolysis of alisol B 23-acetate (PMID 37089921)
- pregna-4,17-diene-3,16-dione inhibits the reaction [alisol B 23-acetate results in increased expression of CYP27A1 protein] (PMID 35523117)
- pregna-4,17-diene-3,16-dione inhibits the reaction [alisol B 23-acetate results in decreased expression of CYP7A1 protein] (PMID 35523117)
- pregna-4,17-diene-3,16-dione inhibits the reaction [alisol B 23-acetate results in increased expression of CYP7B1 protein] (PMID 35523117)
- pregna-4,17-diene-3,16-dione inhibits the reaction [alisol B 23-acetate results in decreased expression of CYP8B1 protein] (PMID 35523117)
- alisol B 23-acetate inhibits the reaction [Fatty Acids results in decreased expression of ESR1 protein] (PMID 32739470)
- ESR1 protein promotes the reaction [alisol B 23-acetate inhibits the reaction [Fatty Acids results in decreased expression of LDLR protein]] (PMID 32739470)
- ESR1 protein promotes the reaction [alisol B 23-acetate inhibits the reaction [Fatty Acids results in decreased expression of SIRT1 protein]] (PMID 32739470)
- ESR1 protein promotes the reaction [alisol B 23-acetate inhibits the reaction [Fatty Acids results in increased expression of PCSK9 protein]] (PMID 32739470)
- ESR1 protein promotes the reaction [alisol B 23-acetate inhibits the reaction [Fatty Acids results in increased expression of SREBF1 protein]] (PMID 32739470)
- ESR1 protein promotes the reaction [alisol B 23-acetate inhibits the reaction [Fatty Acids results in increased expression of SREBF2 protein]] (PMID 32739470)
- ESR1 protein promotes the reaction [alisol B 23-acetate inhibits the reaction [Fatty Acids results in increased secretion of PCSK9 protein]] (PMID 32739470)
- 1,3-bis(4-hydroxyphenyl)-4-methyl-5-(4-(2-piperidinylethoxy)phenol)-1H-pyrazole inhibits the reaction [alisol B 23-acetate inhibits the reaction [Fatty Acids results in increased expression of FASN mRNA]] (PMID 32739470)
- alisol B 23-acetate inhibits the reaction [Fatty Acids results in increased expression of FASN mRNA] (PMID 32739470)
- 1,3-bis(4-hydroxyphenyl)-4-methyl-5-(4-(2-piperidinylethoxy)phenol)-1H-pyrazole inhibits the reaction [alisol B 23-acetate inhibits the reaction [Fatty Acids results in decreased expression of FOXO1 mRNA]] (PMID 32739470)
- alisol B 23-acetate inhibits the reaction [Fatty Acids results in decreased expression of FOXO1 protein] (PMID 32739470)
- 3-methyladenine inhibits the reaction [alisol B 23-acetate results in increased expression of HAVCR1 protein] (PMID 28408883)
- 1,3-bis(4-hydroxyphenyl)-4-methyl-5-(4-(2-piperidinylethoxy)phenol)-1H-pyrazole inhibits the reaction [alisol B 23-acetate inhibits the reaction [Fatty Acids results in increased expression of HMGCR mRNA]] (PMID 32739470)
- alisol B 23-acetate inhibits the reaction [Fatty Acids results in increased expression of HMGCR mRNA] (PMID 32739470)
- alisol B 23-acetate inhibits the reaction [[IL4 protein co-treated with IL13 protein] results in increased expression of IL10 mRNA] (PMID 36277599)
- alisol B 23-acetate inhibits the reaction [[IL4 protein co-treated with IL13 protein] results in increased secretion of IL10 protein] (PMID 36277599)
- alisol B 23-acetate inhibits the reaction [[IL4 protein co-treated with IL13 protein] results in increased expression of ITGB2 mRNA] (PMID 36277599)
- alisol B 23-acetate inhibits the reaction [[IL4 protein co-treated with IL13 protein] results in increased expression of ITGB2 protein] (PMID 36277599)
- alisol B 23-acetate inhibits the reaction [[IL4 protein co-treated with IL13 protein] results in increased expression of TGFB1 mRNA] (PMID 36277599)
- alisol B 23-acetate inhibits the reaction [[IL4 protein co-treated with IL13 protein] results in increased secretion of TGFB1 protein] (PMID 36277599)
- [IL4 protein co-treated with IL13 protein co-treated with alisol B 23-acetate] results in increased expression of IL1B mRNA (PMID 36277599)
- [IL4 protein co-treated with IL13 protein co-treated with alisol B 23-acetate] results in increased expression of IL6 mRNA (PMID 36277599)
- [IL4 protein co-treated with IL13 protein co-treated with alisol B 23-acetate] results in increased secretion of IL1B protein (PMID 36277599)
- [IL4 protein co-treated with IL13 protein co-treated with alisol B 23-acetate] results in increased secretion of IL6 protein (PMID 36277599)
- alisol B 23-acetate inhibits the reaction [Lipopolysaccharides results in increased expression of IL1B protein] (PMID 35774596)
- alisol B 23-acetate inhibits the reaction [Lipopolysaccharides results in increased expression of IL6 protein] (PMID 35774596)
- 1,3-bis(4-hydroxyphenyl)-4-methyl-5-(4-(2-piperidinylethoxy)phenol)-1H-pyrazole inhibits the reaction [alisol B 23-acetate inhibits the reaction [Fatty Acids results in decreased expression of LDLR protein]] (PMID 32739470)
- alisol B 23-acetate inhibits the reaction [Fatty Acids results in decreased expression of LDLR mRNA] (PMID 32739470)
- alisol B 23-acetate inhibits the reaction [Fatty Acids results in decreased expression of LDLR protein] (PMID 32739470)
- 3-methyladenine inhibits the reaction [alisol B 23-acetate results in increased expression of MAP1LC3A protein] (PMID 28408883)
- alisol B 23-acetate inhibits the reaction [Lipopolysaccharides results in increased expression of NOX1 protein] (PMID 35774596)
- pregna-4,17-diene-3,16-dione inhibits the reaction [alisol B 23-acetate results in increased expression of NR0B2 protein] (PMID 35523117)
- 2,4,6-trimethyl-N-((3'-(methylsulfonyl)-4-biphenylyl)methyl)-N-((5-(trifluoromethyl)-2-furanyl)methyl)benzenesulfonamide inhibits the reaction [alisol B 23-acetate results in increased expression of NR1H3 mRNA] (PMID 33234731)
- 2,4,6-trimethyl-N-((3'-(methylsulfonyl)-4-biphenylyl)methyl)-N-((5-(trifluoromethyl)-2-furanyl)methyl)benzenesulfonamide inhibits the reaction [alisol B 23-acetate results in increased expression of NR1H3 protein] (PMID 33234731)
- pregna-4,17-diene-3,16-dione inhibits the reaction [alisol B 23-acetate results in increased expression of NR1H4 protein] (PMID 35523117)
- alisol B 23-acetate inhibits the reaction [Lipopolysaccharides results in decreased expression of OCLN protein] (PMID 35774596)
- 1,3-bis(4-hydroxyphenyl)-4-methyl-5-(4-(2-piperidinylethoxy)phenol)-1H-pyrazole inhibits the reaction [alisol B 23-acetate inhibits the reaction [Fatty Acids results in increased expression of PCSK9 mRNA]] (PMID 32739470)
- 1,3-bis(4-hydroxyphenyl)-4-methyl-5-(4-(2-piperidinylethoxy)phenol)-1H-pyrazole inhibits the reaction [alisol B 23-acetate inhibits the reaction [Fatty Acids results in increased expression of PCSK9 protein]] (PMID 32739470)
- 1,3-bis(4-hydroxyphenyl)-4-methyl-5-(4-(2-piperidinylethoxy)phenol)-1H-pyrazole inhibits the reaction [alisol B 23-acetate inhibits the reaction [Fatty Acids results in increased secretion of PCSK9 protein]] (PMID 32739470)
- alisol B 23-acetate inhibits the reaction [Fatty Acids results in increased expression of PCSK9 mRNA] (PMID 32739470)
- alisol B 23-acetate inhibits the reaction [Fatty Acids results in increased expression of PCSK9 protein] (PMID 32739470)
- alisol B 23-acetate inhibits the reaction [Fatty Acids results in increased secretion of PCSK9 protein] (PMID 32739470)
- 1,3-bis(4-hydroxyphenyl)-4-methyl-5-(4-(2-piperidinylethoxy)phenol)-1H-pyrazole inhibits the reaction [alisol B 23-acetate inhibits the reaction [Fatty Acids results in increased expression of SCD mRNA]] (PMID 32739470)
- alisol B 23-acetate inhibits the reaction [Fatty Acids results in increased expression of SCD mRNA] (PMID 32739470)
- 1,3-bis(4-hydroxyphenyl)-4-methyl-5-(4-(2-piperidinylethoxy)phenol)-1H-pyrazole inhibits the reaction [alisol B 23-acetate inhibits the reaction [Fatty Acids results in decreased expression of SIRT1 mRNA]] (PMID 32739470)
- 1,3-bis(4-hydroxyphenyl)-4-methyl-5-(4-(2-piperidinylethoxy)phenol)-1H-pyrazole inhibits the reaction [alisol B 23-acetate inhibits the reaction [Fatty Acids results in decreased expression of SIRT1 protein]] (PMID 32739470)
- alisol B 23-acetate inhibits the reaction [Fatty Acids results in decreased expression of SIRT1 protein] (PMID 32739470)
- 1,3-bis(4-hydroxyphenyl)-4-methyl-5-(4-(2-piperidinylethoxy)phenol)-1H-pyrazole inhibits the reaction [alisol B 23-acetate inhibits the reaction [Fatty Acids results in increased expression of SREBF1 mRNA]] (PMID 32739470)
- 1,3-bis(4-hydroxyphenyl)-4-methyl-5-(4-(2-piperidinylethoxy)phenol)-1H-pyrazole inhibits the reaction [alisol B 23-acetate inhibits the reaction [Fatty Acids results in increased expression of SREBF1 protein]] (PMID 32739470)
- alisol B 23-acetate inhibits the reaction [Fatty Acids results in increased expression of SREBF1 mRNA] (PMID 32739470)
- alisol B 23-acetate inhibits the reaction [Fatty Acids results in increased expression of SREBF1 protein] (PMID 32739470)
- 1,3-bis(4-hydroxyphenyl)-4-methyl-5-(4-(2-piperidinylethoxy)phenol)-1H-pyrazole inhibits the reaction [alisol B 23-acetate inhibits the reaction [Fatty Acids results in increased expression of SREBF2 mRNA]] (PMID 32739470)
- 1,3-bis(4-hydroxyphenyl)-4-methyl-5-(4-(2-piperidinylethoxy)phenol)-1H-pyrazole inhibits the reaction [alisol B 23-acetate inhibits the reaction [Fatty Acids results in increased expression of SREBF2 protein]] (PMID 32739470)
- alisol B 23-acetate inhibits the reaction [Fatty Acids results in increased expression of SREBF2 mRNA] (PMID 32739470)
- alisol B 23-acetate inhibits the reaction [Fatty Acids results in increased expression of SREBF2 protein] (PMID 32739470)
- alisol B 23-acetate inhibits the reaction [Lipopolysaccharides results in decreased expression of TJP1 protein] (PMID 35774596)
- alisol B 23-acetate inhibits the reaction [Lipopolysaccharides results in increased expression of TLR4 protein] (PMID 35774596)
- alisol B 23-acetate inhibits the reaction [Lipopolysaccharides results in increased expression of TNF protein] (PMID 35774596)

Effects on cell and tissue processes:
- alisol B 23-acetate results in increased apoptotic process, in Prostate, Cell Line, Tumor (PMID 27773935)
- alisol B 23-acetate results in decreased lipid droplet formation, in Hepatocytes (PMID 35523117)
- pregna-4,17-diene-3,16-dione inhibits the reaction [alisol B 23-acetate results in decreased lipid droplet formation], in Hepatocytes (PMID 35523117)
- [alisol B 23-acetate affects lipid homeostasis] which results in decreased abundance of Triglycerides, in Caco-2 Cells (PMID 33234731)
- 2,4,6-trimethyl-N-((3'-(methylsulfonyl)-4-biphenylyl)methyl)-N-((5-(trifluoromethyl)-2-furanyl)methyl)benzenesulfonamide inhibits the reaction [[alisol B 23-acetate results in decreased lipid import into cell] which results in decreased abundance of Triglycerides], in Caco-2 Cells (PMID 33234731)
- alisol B 23-acetate inhibits the reaction [[Fatty Acids results in increased lipid import into cell] which results in increased abundance of Triglycerides], in Hepatocytes (PMID 32739470)
- alisol B 23-acetate results in decreased lipid import into cell, in Hepatocytes (PMID 35523117)
- [alisol B 23-acetate results in decreased lipid import into cell] which results in decreased abundance of Triglycerides, in Caco-2 Cells (PMID 33234731)
- pregna-4,17-diene-3,16-dione inhibits the reaction [alisol B 23-acetate results in decreased lipid import into cell], in Hepatocytes (PMID 35523117)
- alisol B 23-acetate results in increased mitochondrial depolarization, in Cell Line, Tumor (PMID 19533808)
- alisol B 23-acetate results in increased mitochondrial depolarization, in PC-3 Cells (PMID 16399228)
- [alisol B 23-acetate results in increased negative regulation of bile acid biosynthetic process] which results in decreased abundance of Bile Acids and Salts, in Hepatocytes (PMID 35523117)
- pregna-4,17-diene-3,16-dione inhibits the reaction [[alisol B 23-acetate results in increased negative regulation of bile acid biosynthetic process] which results in decreased abundance of Bile Acids and Salts], in Hepatocytes (PMID 35523117)
- 3-methyladenine inhibits the reaction [alisol B 23-acetate results in increased negative regulation of cell growth], in Kidney Tubules, Proximal (PMID 28408883)
- alisol B 23-acetate results in increased negative regulation of cell growth, in Kidney Tubules, Proximal (PMID 28408883)
- alisol B 23-acetate results in increased negative regulation of cell growth, in Cell Line, Tumor (PMID 19533808)
- [IL4 protein co-treated with IL13 protein co-treated with alisol B 23-acetate] results in increased negative regulation of cell growth, in A549 Cells (PMID 36277599)
- [IL4 protein co-treated with IL13 protein co-treated with alisol B 23-acetate] results in increased negative regulation of cell population proliferation, in A549 Cells (PMID 36277599)
- 2,4,6-trimethyl-N-((3'-(methylsulfonyl)-4-biphenylyl)methyl)-N-((5-(trifluoromethyl)-2-furanyl)methyl)benzenesulfonamide inhibits the reaction [[alisol B 23-acetate results in increased negative regulation of cholesterol biosynthetic process] which results in decreased abundance of Cholesterol], in Caco-2 Cells (PMID 33234731)
- [alisol B 23-acetate results in increased negative regulation of cholesterol biosynthetic process] which results in decreased abundance of Cholesterol, in Hepatocytes (PMID 35523117)
- [alisol B 23-acetate results in increased negative regulation of cholesterol biosynthetic process] which results in decreased abundance of Cholesterol, in Caco-2 Cells (PMID 33234731)
- pregna-4,17-diene-3,16-dione inhibits the reaction [[alisol B 23-acetate results in increased negative regulation of cholesterol biosynthetic process] which results in decreased abundance of Cholesterol], in Hepatocytes (PMID 35523117)
- [[alisol B 23-acetate results in increased positive regulation of cellular response to drug] which results in increased susceptibility to Vinblastine] which results in increased negative regulation of G2/M transition of mitotic cell cycle, in Hep G2 Cells, K562 Cells (PMID 15294447)
- alisol B 23-acetate results in increased negative regulation of inflammatory response, in Caco-2 Cells (PMID 35774596)
- alisol B 23-acetate results in increased negative regulation of mitotic cell cycle phase transition, in Cell Line, Tumor (PMID 19533808)
- [alisol B 23-acetate results in increased negative regulation of triglyceride biosynthetic process] which results in decreased abundance of Triglycerides, in Hepatocytes (PMID 35523117)
- alisol B 23-acetate results in increased nuclear fragmentation involved in apoptotic nuclear change, in Cell Line, Tumor (PMID 19533808)
- alisol B 23-acetate results in increased positive regulation of apoptotic process, in Kidney Tubules, Proximal (PMID 28408883)
- alisol B 23-acetate results in increased positive regulation of apoptotic process, in Cell Line, Tumor (PMID 19533808)
- alisol B 23-acetate results in increased positive regulation of apoptotic process, in PC-3 Cells (PMID 16399228)
- [IL4 protein co-treated with IL13 protein co-treated with alisol B 23-acetate] results in increased positive regulation of apoptotic process, in A549 Cells (PMID 36277599)
- alisol B 23-acetate results in increased positive regulation of autophagy, in Kidney Tubules, Proximal (PMID 28408883)
- [alisol B 23-acetate results in increased positive regulation of cellular response to drug] which results in increased susceptibility to Cisplatin, in Hep G2 Cells, K562 Cells (PMID 15294447)
- [alisol B 23-acetate results in increased positive regulation of cellular response to drug] which results in increased susceptibility to Dactinomycin, in Hep G2 Cells, K562 Cells (PMID 15294447)
- [alisol B 23-acetate results in increased positive regulation of cellular response to drug] which results in increased susceptibility to Doxorubicin, in Hep G2 Cells, K562 Cells (PMID 15294447)
- [[alisol B 23-acetate results in increased positive regulation of cellular response to drug] which results in increased susceptibility to Doxorubicin] which results in increased abundance of and results in increased uptake of Doxorubicin, in Hep G2 Cells, K562 Cells (PMID 15294447)
- [alisol B 23-acetate results in increased positive regulation of cellular response to drug] which results in increased susceptibility to Fluorouracil, in Hep G2 Cells, K562 Cells (PMID 15294447)
- [alisol B 23-acetate results in increased positive regulation of cellular response to drug] which results in increased susceptibility to Paclitaxel, in Hep G2 Cells, K562 Cells (PMID 15294447)
- [alisol B 23-acetate results in increased positive regulation of cellular response to drug] which results in increased susceptibility to Puromycin, in Hep G2 Cells, K562 Cells (PMID 15294447)
- [alisol B 23-acetate results in increased positive regulation of cellular response to drug] which results in increased susceptibility to Verapamil, in Hep G2 Cells, K562 Cells (PMID 15294447)
- [alisol B 23-acetate results in increased positive regulation of cellular response to drug] which results in increased susceptibility to Vinblastine, in Hep G2 Cells, K562 Cells (PMID 15294447)
- alisol B 23-acetate inhibits the reaction [[Fatty Acids results in increased positive regulation of cholesterol biosynthetic process] which results in increased abundance of Cholesterol], in Hepatocytes (PMID 32739470)
- [alisol B 23-acetate results in increased positive regulation of cholesterol efflux] which results in decreased abundance of Cholesterol, in Hepatocytes (PMID 35523117)
- alisol B 23-acetate inhibits the reaction [Lipopolysaccharides results in increased positive regulation of inflammatory response], in Caco-2 Cells (PMID 35774596)
- alisol B 23-acetate inhibits the reaction [[Oleic Acid results in increased positive regulation of long-chain fatty acid import into cell] which results in increased abundance of Oleic Acid], in Hep G2 Cells (PMID 35028165)
- alisol B 23-acetate inhibits the reaction [Lipopolysaccharides results in increased positive regulation of reactive oxygen species biosynthetic process], in Caco-2 Cells (PMID 35774596)
- [alisol B 23-acetate results in decreased expression of NOX1 protein] inhibits the reaction [Lipopolysaccharides results in increased positive regulation of reactive oxygen species biosynthetic process], in Caco-2 Cells (PMID 35774596)
- alisol B 23-acetate inhibits the reaction [Lipopolysaccharides results in increased positive regulation of tight junction disassembly], in Caco-2 Cells (PMID 35774596)
- [alisol B 23-acetate results in decreased expression of NOX1 protein] inhibits the reaction [Lipopolysaccharides results in increased positive regulation of tight junction disassembly], in Caco-2 Cells (PMID 35774596)
- alisol B 23-acetate inhibits the reaction [Lipopolysaccharides affects regulation of intestinal epithelial structure maintenance], in Caco-2 Cells (PMID 35774596)
- [IL4 protein co-treated with IL13 protein co-treated with alisol B 23-acetate] results in decreased wound healing, spreading of cells, in A549 Cells (PMID 36277599)
